A KEGG ortholog group

Pathways:
  Hippo signaling pathway (map04390)

Diseases:
  Abnormality of alpha-fetoprotein (H02807)

The ortholog described above: alpha-fetoprotein
KEGG ortholog K16144
Symbol: AFP

Genes in model organisms:
  Homo sapiens (human): AFP
  Mus musculus (house mouse): Afp
  Rattus norvegicus (rat): Afp

References:
  Gillespie JR and Uversky VN. Structure and function of alpha-fetoprotein: a biophysical overview. Biochim Biophys Acta 1480:41-56 (2000) doi:10.1016/S0167-4838(00)00104-7
